Organism: Homo sapiens
Source: Surfaceome, functional category of intercellular communication
Parent category: receptor

Members (3):
- CD36, SCARB1, SCARB2

Category: class b